Regulon: AcnR regulon
Organism: Corynebacterium jeikeium K411
Source: RegPrecise 3
Regulator type: Transcription factor
Regulation mode: repressor
Size: 2 genes in 1 operons
Method: comparative genomics reconstruction; positions are relative to the first gene's start codon
Biological process: Tricarboxylic acid cycle
Effector: Citrate
Regulator family: TetR
Regulator locus tag: jk0970
Regulog: AcnR - Corynebacteriaceae

Regulated operons:
Operon acnA-acnR
  Site: CAGAACAATCGTACTG at -157 (score 5.8)
  acnA (jk0969): Aconitate hydratase (EC 4.2.1.3)
  acnR (jk0970): Aconitase gene transcriptional regulator AcnR, TetR family
